RHEA:45168: spermidine disinapoyl transferase

Enzyme classification: EC 2.3.1.248, spermidine disinapoyl transferase
Equation: 2 (E)-sinapoyl-CoA + spermidine = N(1),N(8)-bis[(E)-sinapoyl]-spermidine + 2 CoA + 2 H(+)
Left side:
- 2 x (E)-sinapoyl-CoA [sinapoyl-CoA(4−)]: CHEBI:57393; formula C32H42N7O20P3S, charge -4; SMILES COc1cc(/C=C/C(=O)SCCNC(=O)CCNC(=O)[C@H](O)C(C)(C)COP(=O)([O-])OP(=O)([O-])OC[C@H]2O[C@@H](n3cnc4c(N)ncnc43)[C@H](O)[C@@H]2OP(=O)([O-])[O-])cc(OC)c1O
- spermidine [spermidine(3+)]: CHEBI:57834; formula C7H22N3, charge 3; SMILES [NH3+]CCCC[NH2+]CCC[NH3+]
Right side:
- N(1),N(8)-bis[(E)-sinapoyl]-spermidine [N1,N8-bis(sinapoyl)-spermidine(1+)]: CHEBI:85006; formula C29H40N3O8, charge 1; SMILES COc1cc(/C=C/C(=O)NCCCC[NH2+]CCCNC(=O)/C=C/c2cc(OC)c(O)c(OC)c2)cc(OC)c1O
- 2 x CoA [coenzyme A(4−)]: CHEBI:57287; formula C21H32N7O16P3S, charge -4; SMILES CC(C)(COP(=O)([O-])OP(=O)([O-])OC[C@H]1O[C@@H](n2cnc3c(N)ncnc32)[C@H](O)[C@@H]1OP(=O)([O-])[O-])[C@@H](O)C(=O)NCCC(=O)NCCS
- 2 x H(+) [hydron]: CHEBI:15378; formula H, charge 1; SMILES [H+]
Reaction SMILES (left to right): COC1=CC(/C=C/C(=O)SCCNC(=O)CCNC(=O)[C@H](O)C(C)(C)COP(=O)([O-])OP(=O)([O-])OC[C@H]2O[C@@H](N3C=NC4=C3N=CN=C4N)[C@H](O)[C@@H]2OP(=O)([O-])[O-])=CC(OC)=C1O.COC1=CC(/C=C/C(=O)SCCNC(=O)CCNC(=O)[C@H](O)C(C)(C)COP(=O)([O-])OP(=O)([O-])OC[C@H]2O[C@@H](N3C=NC4=C3N=CN=C4N)[C@H](O)[C@@H]2OP(=O)([O-])[O-])=CC(OC)=C1O.[NH3+]CCCC[NH2+]CCC[NH3+]>>COC1=CC(/C=C/C(=O)NCCCC[NH2+]CCCNC(=O)/C=C/C2=CC(OC)=C(O)C(OC)=C2)=CC(OC)=C1O.CC(C)(COP(=O)([O-])OP(=O)([O-])OC[C@H]1O[C@@H](N2C=NC3=C2N=CN=C3N)[C@H](O)[C@@H]1OP(=O)([O-])[O-])[C@@H](O)C(=O)NCCC(=O)NCCS.CC(C)(COP(=O)([O-])OP(=O)([O-])OC[C@H]1O[C@@H](N2C=NC3=C2N=CN=C3N)[C@H](O)[C@@H]1OP(=O)([O-])[O-])[C@@H](O)C(=O)NCCC(=O)NCCS.[H+].[H+]
Status: approved, chemically balanced.
Cross-references: MetaCyc RXN-16472

Enzymes curated in Swiss-Prot (1 proteins, 1 organisms):
- Arabidopsis thaliana (Mouse-ear cress): SDT, Spermidine sinapoyl-CoA acyltransferase (O80467; experimental; PMID:19168716)

Literature: PMID:19168716
